Organism: Coprinopsis cinerea (strain Okayama-7 / 130 / ATCC MYA-4618 / FGSC 9003) (Inky cap fungus) (Hormographiella aspergillata)

Sub-pathway: S-methyl-5-thio-alpha-D-ribose 1-phosphate from S-methyl-5'-thioadenosine (phosphorylase route)
Step 1 of 1: S-methyl-5'-thioadenosine phosphorylase, gene CC1G_06667, UniProt A8P7Y3, EC 2.4.2.28
  S-methyl-5'-thioadenosine + phosphate => 5-(methylsulfanyl)-alpha-D-ribose 1-phosphate + adenine [RHEA:11852]
  Location: Cytoplasm. Nucleus
  Function: Catalyzes the phosphorolytic cleavage of S-methyl-5'-thioadenosine (MTA) to adenine and 5-methylthioribose1-phosphate. Involved in the breakdown of MTA, a major by-product of polyamine biosynthesis. Responsible for the first step in the methionine salvage pathway after MTA has been generated from S-adenosylmethionine. Has broad substrate specificity with 6-aminopurine nucleosides as preferred substrates.
  Evidence for the pathway: by sequence model

Sub-pathway: L-methionine from S-methyl-5-thio-alpha-D-ribose 1-phosphate
Step 2 of 6: Methylthioribulose-1-phosphate dehydratase, gene MDE1, UniProt A8NQV9, EC 4.2.1.109
  5-(methylsulfanyl)-D-ribulose 1-phosphate = 5-methylsulfanyl-2,3-dioxopentyl phosphate + H2O [RHEA:15549]
  Cofactors: Zn(2+)
  Location: Cytoplasm
  Evidence for the pathway: by sequence model
Step 5 of 6: Acireductone dioxygenase 1, gene ADI1-1, UniProt A8N4R7, EC 1.13.11.54, 1.13.11.53
  1,2-dihydroxy-5-(methylsulfanyl)pent-1-en-3-one + O2 = 4-methylsulfanyl-2-oxobutanoate + formate + 2 H(+) [RHEA:24504]
  1,2-dihydroxy-5-(methylsulfanyl)pent-1-en-3-one + O2 = 3-(methylsulfanyl)propanoate + CO + formate + 2 H(+) [RHEA:14161]
  Cofactors: Fe(2+), Ni(2+)
  Location: Cytoplasm. Nucleus
  Function: Catalyzes 2 different reactions between oxygen and the acireductone 1,2-dihydroxy-3-keto-5-methylthiopentene (DHK-MTPene) depending upon the metal bound in the active site. Fe-containing acireductone dioxygenase (Fe-ARD) produces formate and 2-keto-4-methylthiobutyrate (KMTB), the alpha-ketoacid precursor of methionine in the methionine recycle pathway. Ni-containing acireductone dioxygenase (Ni-ARD) produces methylthiopropionate, carbon monoxide and formate, and does not lie on the methionine recycle pathway.
  Evidence for the pathway: by sequence model
Step 5 of 6: Acireductone dioxygenase 2, gene ADI1-2, UniProt A8N4R8, EC 1.13.11.54, 1.13.11.53
  1,2-dihydroxy-5-(methylsulfanyl)pent-1-en-3-one + O2 = 4-methylsulfanyl-2-oxobutanoate + formate + 2 H(+) [RHEA:24504]
  1,2-dihydroxy-5-(methylsulfanyl)pent-1-en-3-one + O2 = 3-(methylsulfanyl)propanoate + CO + formate + 2 H(+) [RHEA:14161]
  Cofactors: Fe(2+), Ni(2+)
  Location: Cytoplasm. Nucleus
  Function: Catalyzes 2 different reactions between oxygen and the acireductone 1,2-dihydroxy-3-keto-5-methylthiopentene (DHK-MTPene) depending upon the metal bound in the active site. Fe-containing acireductone dioxygenase (Fe-ARD) produces formate and 2-keto-4-methylthiobutyrate (KMTB), the alpha-ketoacid precursor of methionine in the methionine recycle pathway. Ni-containing acireductone dioxygenase (Ni-ARD) produces methylthiopropionate, carbon monoxide and formate, and does not lie on the methionine recycle pathway.
  Evidence for the pathway: by sequence model

Pathway: L-methionine biosynthesis via salvage pathway (amino-acid biosynthesis) in Coprinopsis cinerea (strain Okayama-7 / 130 / ATCC MYA-4618 / FGSC 9003) (Inky cap fungus) (Hormographiella aspergillata).
